New insight into the mechanisms underlying the function of the incretin hormone glucagon-like peptide-1 in pancreatic Beta-cells
New insight into the mechanisms underlying the function of the incretin hormone glucagon-like peptide-1 in pancreatic β-cells. Xiaoquan Xiong, et al. Islets. 2012 Nov 1;4(6):359-365. PMC3605164

Figure 3. Summary of insulinotropic and insulinomimetic effects of GLP-1 and its cleavage products in pancreatic β-cells. The cleavage of GLP-1(7–36)amide (defined as 7–36amide) by DPP-IV leads to the production of GLP-1(9–36)amide (defined as 9–36amide). The cleavage by NEP 24.11 leads to the production of GLP-1 (28–36)amide (defined as 28–36amide). GLP-1R mediates the insulinotropic effect of 7–36amide and GLP-1R agonists, such as exendin-4, involving both cAMP/PKA and cAMP/Epac. PKA can activate β-cat via increasing its Ser675 phosphorylation, which is at least partially responsible for the insulinomimetic effect of GLP-1. Whether 28–36amide exerts its insulinomimetic effect in pancreatic β-cells via a yet to be identified receptor, or a receptor independent mechanism remain to be further investigated. Whether or not 28–36amide exerts its insulinomimetic effect via stimulating β-cat Ser675 phosphorylation is also worth to be further examined.

Possible Homo sapiens genes, matched automatically to the figure's text: PRKAR1B, PRKACA, WNT7B, PRKAR2A, GLP1R, PRKAR2B, WNT7A, WNT6, WNT3, WNT10A, WNT16, PRKACB, WNT5A, WNT3A, PRKAR1A, RAPGEF3, WNT8A, WNT2, WNT9B, WNT9A, WNT1, WNT10B, PRKACG, WNT2B, WNT4, WNT8B, WNT5B, WNT11
